CRP-cAMP DNA-binding transcriptional dual regulator (cAMP-activated global transcriptional regulator CRP, crp, UniProt P0ACJ8)

Organism: Escherichia coli K-12
Cofactors: cAMP
Copies in the complex: 2

Reactions it takes part in:
2 cAMP-activated global transcriptional regulator CRP + cAMP => CRP-cAMP DNA-binding transcriptional dual regulator
CRP-cAMP DNA-binding transcriptional dual regulator + NagC => CRP-cAMP DNA-binding transcriptional dual regulator II
CRP-cAMP DNA-binding transcriptional dual regulator => CRP-cAMP DNA-binding transcriptional dual regulator

Regulation:
CRP-cAMP DNA-binding transcriptional dual regulator activates (+) FixA protein
CRP-cAMP DNA-binding transcriptional dual regulator activates (+) Promoter
CRP-cAMP DNA-binding transcriptional dual regulator inhibits (-) Promoter
CRP-cAMP DNA-binding transcriptional dual regulator activates (+) Activator-(CAP) binding site

Function:
A global transcription regulator. Complexes with cyclic AMP (cAMP) which allosterically activates DNA binding (to consensus sequence 5'-AAATGTGATCTAGATCACATTT-3') to directly regulate the transcription of about 300 genes in about 200 operons and indirectly regulate the expression of about half the genome. There are 3 classes of CRP promoters; class I promoters have a single CRP-binding site upstream of the RNA polymerase (RNAP)-binding site, whereas in class II promoters the single CRP- and RNAP-binding site overlap, CRP making multiple contacts with RNAP. Class III promoters require multiple activator molecules, including at least one CRP dimer. It can act as an activator, repressor, coactivator or corepressor. Induces a severe bend in DNA (about 87 degrees), bringing upstream promoter elements into contact with RNAP. Acts as a negative regulator of its own synthesis as well as for adenylate cyclase (cyaA), which generates cAMP. High levels of active CRP are detrimental to growth (PubMed:16260780). Plays a major role in carbon catabolite repression (CCR). CCR involves cAMP, adenylate cyclase (cyaA), CRP and the EIIA-Glc component of the PTS (crr). In the presence of glucose EIIA-Glc is dephosphorylated, and does not activate adenylate cyclase, leading to reduced cAMP and thus decreased CRP activity. Also plays a role in many other processes (see PubMed:22573269).